ZP4: pathway-derived functional interactions
Reactome functional interaction network. Organism: Homo sapiens.

ZP4 is functionally linked, without direction, to [same complex, shared input] ADAM2, ADAM20, ADAM21, ADAM30, B4GALT1.
ZP4 is functionally linked, without direction, to [same complex] OVGP1, ZP1, ZP2, ZP3.